Possible Homo sapiens genes, matched automatically to the figure's text: VASP, H1-2, NOS2, NANOG, HIF1A, H2AC20, MNX1, ID2
Possible Mus musculus genes, matched automatically to the figure's text: Vasp, Nos2, Nanog, Hif1a, H2ac20, Mnx1, Id2

Caption: Gene regulatory networks that are associated with dynamic transcriptome changes during human oocyte maturation. (A) Downstream targets of HIF1A were found in the DEG list by Ingenuity Pathway Analysis (IPA). Blue arrows mean “Leads to inhibition,” and black arrows mean “Effect not predicted.” Molecules colored green are downregulated in MII samples. (B) Canonical pathways predicted by IPA using the DEG list of GV versus MII. Significant terms are indicated in red colors: the darker the color, the more significant the term is (p < 0.05, Fisher's exact test). Closely related terms are connected to each other. A green arrow indicates Sirtuin signaling pathway as explained in the relevant text
Paper: Single‐cell profiling of transcriptomic changes during in vitro maturation of human oocytes. Hiroki Takeuchi, et al. Reprod Med Biol. 2022 Jan-Dec;21(1):e12464. PMC9084694, F2
Pathway figure: Single‐cell profiling of transcriptomic changes during in vitro maturation of human oocytes
